A compound

## Properties
* Formula: C17H17N
* Exact mass: 235.1361
* Mol weight: 235.32

## Reactions
* S-Adenosyl-L-methionine + this compound <=> S-Adenosyl-L-homocysteine + (S)-cis-N-Methyl-7,8,13,14-tetrahydroprotoberberine (R04716, EC 2.1.1.122)

Name of this compound: (S)-Tetrahydroprotoberberine
KEGG compound C22684
Also called: (S)-7,8,13,14-Tetrahydroprotoberberine

## Comment
* Generic compound in reaction hierarchy
* (S)-Tetrahydroprotoberberine (non-generic)

## Cross-references
* PubChem: 497620039
